PUM2: innate immunity interactions
Curated in InnateDB. Organism: Homo sapiens.

- BMI1 interacts with PUM2 (physical association). coimmunoprecipitation, epithelial cell, prostate gland, PMID 24457600; affinity chromatography technology, PMID 24457600
- PUM2 interacts with ELAVL1 (physical association; PUM2 rna). anti bait coimmunoprecipitation, epithelial cell, cervical cancer cell line, PMID 19322201